Hmcn1 (MGI:MGI:2685047)
Organism: Mus musculus
Type: Gene Ontology causal activity model

Annotated activities:
- Hmcn1 acts causally upstream of or within response to bacterium [expression pattern: PMID 23012479]
Other statements:
- Hmcn1 (located in basement membrane (part of eye; part of epithelial cell)) [direct assay: PMID 17015624]
- Hmcn1 (located in cell cortex (part of eye; part of epithelial cell)) [direct assay: PMID 17015624]
- Hmcn1 (located in cell junction (part of lens)) [direct assay: PMID 17015624]
- Hmcn1 (located in extracellular region (part of epithelial cell; part of eye)) [direct assay: PMID 17015624]
- Hmcn1 (located in extracellular region (part of epithelial cell; part of skin)) [direct assay: PMID 17015624]
- Hmcn1 (located in extracellular region (part of epithelial cell; part of trophectoderm)) [direct assay: PMID 17015624]